HAS3: pathway-derived functional interactions
Reactome functional interaction network. Organism: Homo sapiens.

HAS3 is acted on by [expression control] NFKB1, SP1, TCF12.